Text mining of the figure suggests these Mus musculus genes: oh, ac, Pim2

Caption: The enzymes catalysing the individual reactions in M. tuberculosis H37Rv and M. smegmatis mc2155 are shown in the scheme. R1, R3 – C15H31 (alkyl chain of palmitic acid), R2 – C18H37 (alkyl chain of tuberculostearic acid) represent the most abundant substituents at the specified positions [].
Paper: Purification and characterization of the acyltransferase involved in biosynthesis of the major mycobacterial cell envelope glycolipid - monoacylated phosphatidylinositol dimannoside. Zuzana Svetlíková, et al. Protein Expr Purif. ;100:33-39. PMC4099486, F1
Pathway figure: Purification and characterization of the acyltransferase involved in biosynthesis of the major mycobacterial cell envelope glycolipid - monoacylated phosphatidylinositol dimannoside
